(5S)-5-(2-methylpropyl)-3-[(2E,6R,8E,10E,12E)-6,8,10,12-tetramethyltetradeca-2,8,10,12-tetraenoyl]-2,5-dihydro-1H-pyrrol-2-one (cpd39389) in ModelSEED biochemistry

formula C26H39NO2, charge 0; SMILES C/C=C(C)/C=C(C)/C=C(\C)C[C@H](C)CC/C=C/C(=O)C1=C[C@H](CC(C)C)NC1=O; InChIKey GIYRGJGMHNSYLK-MTXVQFIFSA-N

ChEBI 169930

Formed in:
- ATP + 9 NADPH + 4 S-Adenosyl-L-methionine + 12 H+ + 8 Malonyl-CoA + L-Leucine => 7 H2O + 9 NADP + 8 CoA + 8 CO2 + PPi + AMP + 4 S-Adenosyl-homocysteine + (5S)-5-(2-methylpropyl)-3-[(2E,6R,8E,10E,12E)-6,8,10,12-tetramethyltetradeca-2,8,10,12-tetraenoyl]-2,5-dihydro-1H-pyrrol-2-one (rxn56280)
Consumed in:
- (5S)-5-(2-methylpropyl)-3-[(2E,6R,8E,10E,12E)-6,8,10,12-tetramethyltetradeca-2,8,10,12-tetraenoyl]-2,5-dihydro-1H-pyrrol-2-one <=> (3Z)-3-[(2E,6R,8E,10E,12E)-1-hydroxy-6,8,10,12-tetramethyltetradeca-2,8,10,12-tetraen-1-ylidene]-5-(2-methylpropyl)-2,3-dihydro-1H-pyrrol-2-one (rxn56281)
- (5S)-5-(2-methylpropyl)-3-[(2E,6R,8E,10E,12E)-6,8,10,12-tetramethyltetradeca-2,8,10,12-tetraenoyl]-2,5-dihydro-1H-pyrrol-2-one => (5S)-3-[(1S,2R,4aR,6R,8aS)-2-(but-2-en-2-yl)-3,4a,6-trimethyl-1,2,4a,5,6,7,8,8a-octahydronaphthalene-1-carbonyl]-5-(2-methylpropyl)-2,5-dihydro-1H-pyrrol-2-one (rxn56285)